RHEA:25512: 2-amino-4-deoxychorismate synthase

Enzyme classification: EC 2.6.1.86, 2-amino-4-deoxychorismate synthase
Equation: (2S)-2-amino-4-deoxychorismate + L-glutamate = chorismate + L-glutamine
Left side:
- (2S)-2-amino-4-deoxychorismate [2-azaniumyl-2-deoxyisochorismate]: CHEBI:58792; formula C10H10NO5, charge -1; SMILES C=C(O[C@H]1C=CC=C(C(=O)[O-])[C@@H]1[NH3+])C(=O)[O-]
- L-glutamate [L-glutamate(1−)]: CHEBI:29985; formula C5H8NO4, charge -1; SMILES [NH3+][C@@H](CCC(=O)[O-])C(=O)[O-]
Right side:
- chorismate [chorismate(2−)]: CHEBI:29748; formula C10H8O6, charge -2; SMILES C=C(O[C@@H]1C=C(C(=O)[O-])C=C[C@H]1O)C(=O)[O-]
- L-glutamine [L-glutamine zwitterion]: CHEBI:58359; formula C5H10N2O3, charge 0; SMILES NC(=O)CC[C@H]([NH3+])C(=O)[O-]
Reaction SMILES (left to right): C=C(O[C@H]1C=CC=C(C(=O)[O-])[C@@H]1[NH3+])C(=O)[O-].[NH3+][C@@H](CCC(=O)[O-])C(=O)[O-]>>C=C(O[C@@H]1C=C(C(=O)[O-])C=C[C@H]1O)C(=O)[O-].NC(=O)CC[C@H]([NH3+])C(=O)[O-]
Status: approved, chemically balanced.
Cross-references: KEGG R08956; MetaCyc RXN-9028

Enzymes curated in Swiss-Prot (1 proteins, 1 organisms):
- Streptomyces globisporus: sgcD, 2-amino-4-deoxychorismate synthase (Q8GMH4; experimental; PMID:18182490)

Literature: PMID:15008629, PMID:18182490, PMID:11562236
